Organism: Influenza A virus (A/Bangkok/1/1979(H3N2))
EC: 3.2.1.18
Specific function: Catalyzes the removal of terminal sialic acid residues from viral and cellular glycoconjugates. Cleaves off the terminal sialic acids on the glycosylated HA during virus budding to facilitate virus release. Additionally helps virus spread through the circulation by further removing sialic acids from the cell surface. These cleavages prevent self-aggregation and ensure the efficient spread of the progeny virus from cell to cell. Otherwise, infection would be limited to one round of replication. Described as a receptor-destroying enzyme because it cleaves a terminal sialic acid from the cellular receptors. May facilitate viral invasion of the upper airways by cleaving the sialic acid moieties on the mucin of the airway epithelial cells. Likely to plays a role in the budding process through its association with lipid rafts during intracellular transport. May additionally display a raft-association independent effect on budding. Plays a role in the determination of host range restriction on replication and virulence. Sialidase activity in late endosome/lysosome traffic seems to enhance virus replication.
Domains: Neur (PF00064)

Gene Ontology
Biological process: carbohydrate metabolic process; viral budding from plasma membrane
Cellular component: integral to membrane; host cell plasma membrane; virion membrane
Molecular function: metal ion binding; exo-alpha-(2->3)-sialidase activity; exo-alpha-(2->6)-sialidase activity; exo-alpha-(2->8)-sialidase activity

References
PMID 16192481, PMID 15567494, PMID 15744059, PMID 6196911

Protein: Neuraminidase (gene NA, UniProt P06818, HMDBP14247)